# gltR regulon

Organism: Bacillus subtilis subsp. subtilis str. 168
Source: Abasy Atlas

Repressed targets (1):
- gltR (BSU26670), LysR family transcriptional regulator: weak evidence

Regulator gene: BSU26670, transcriptional regulator (LysR family)
